Relations of Homo sapiens ALG1L9P in Comparative Toxicogenomics Database, through Pathway Commons

ALG1L9P is affected by N,N-diethyl-m-toluamide [PMID 28991164]; fipronil [PMID 28991164].